(S)-allantoin degradation in Chlamydomonas reinhardtii (Chlamydomonas smithii)

Class: Nitrogen metabolism

Sub-pathway: (S)-ureidoglycolate from allantoate (aminidohydrolase route)
Step 1 of 1: Allantoicase, gene EZY3, UniProt P82678, EC 3.5.3.4
  allantoate + H2O = (S)-ureidoglycolate + urea [RHEA:11016] PMID:10860551
  Evidence for the pathway: experimental (PMID:10860551)
